Organism: Magnetococcus marinus (strain ATCC BAA-1437 / JCM 17883 / MC-1)

Member: GTP 3',8-cyclase, gene moaA (Mmc1_1498), UniProt A0L7R4, EC 4.1.99.22
  GTP + AH2 + S-adenosyl-L-methionine = (8S)-3',8-cyclo-7,8-dihydroguanosine 5'-triphosphate + 5'-deoxyadenosine + L-methionine + A + H(+) [RHEA:49576]
  Cofactors: [4Fe-4S] cluster
  Evidence for the pathway: by sequence model
Member: Cyclic pyranopterin monophosphate synthase, gene moaC (Mmc1_1497), UniProt A0L7R3, EC 4.6.1.17
  (8S)-3',8-cyclo-7,8-dihydroguanosine 5'-triphosphate = cyclic pyranopterin phosphate + diphosphate [RHEA:49580]
  Evidence for the pathway: by sequence model

Pathway: molybdopterin biosynthesis (cofactor biosynthesis) in Magnetococcus marinus (strain ATCC BAA-1437 / JCM 17883 / MC-1).
